Organism: Homo sapiens
Source: DisGeNet, disease

Members (4):
1. ITGA2B, ITGB3, KLKB1, SERPIND1

Category: Common Carotid Artery Thrombosis